A KEGG module

## Required orthologs, block by block
(1) complex of replication factor C subunit 1 (RFC1, K10754) + replication factor C subunit 2/4 (RFC2_4, K10755) + replication factor C subunit 3/5 (RFC3_5, K10756) Genes: human RFC1, RFC2, RFC4, RFC3, RFC5; budding yeast RFC1, RFC2, RFC4, RFC5, RFC3; Arabidopsis RFC1, EMB1968, RFC2, RFC3, EMB2775.

## Logical definition
K10754+K10755+K10756

This module is RF-C complex.
KEGG module M00289
Type: Structural complex Pathway ko03030 ko03420 ko03430 Brite ko03032 ko03400 Reference module
This entry has been withdrawn from the current release.
